A pathway in Homo sapiens.

Interactions (the order is not curated; it follows the arrows of the diagram):
1. FXR ligand -> NR1H4
2. NR1H4 -> NR1H4:Ligand complex
3. NR1H4:Ligand complex -> NR1H4:RXRA:Ligand complex (with RXRA [nucleus])
4. NR1H4:RXRA:Ligand complex -> FXRE (NR1H4:RXRA:Ligand complex)
5. NR0B2 [nucleus] -| (CYP7A1, CYP8B1)

Also drawn, without a connecting line: CYP3A4 [nucleus]; FGF19 [nucleus]; SULT2A1 [nucleus]; UGT2B4 [nucleus]; IRS2 [nucleus]; FKBP5 [nucleus]; IP6K3 [nucleus]; PPARGC1A [nucleus]; ABCB4 [nucleus]; NR0B2 [nucleus]; ABCB11 [nucleus]; SLC27A5 [nucleus]; SLC10A1 [nucleus]; BAAT [nucleus]; SLCO2B1 [nucleus]

Genes and proteins (19): NR1H4, RXRA, UGT2B4, SULT2A1, SLC27A5, SLC10A1, CYP7A1, NR0B2, FGF19, IRS2, ABCB11, BAAT, CYP3A4, FKBP5, IP6K3, ABCB4, PPARGC1A, SLCO2B1, CYP8B1

Metabolites: FXR ligand, Ligand

This is the pathway: Farnesoid X receptor pathway
Organism: Homo sapiens. WikiPathways WP2879.
Classified as: bile acid signaling pathway

The farnesoid X receptor (FXR, a.k.a. NR1H4) is a nuclear receptor that responds to levels of bile acids present in the body and regulates many processes related to bile acids synthesis and transport. 

Proteins on this pathway have targeted assays available via the CPTAC Assay Portal.

Diagram labels: TATA box; FXR target genes; Bile acid neosynthesis; Bile acid detoxification; Other; Bile acid & xenobiotics transport; Bile acid conjugation
Notes on components:
- NR1H4: nuclear receptor subfamily 1, group H, member 4
- RXRA: retinoid X receptor, alpha
- UGT2B4: UDP glucuronosyltransferase 2 family, polypeptide B4
- SULT2A1: sulfotransferase family, cytosolic, 2A, dehydroepiandrosterone (DHEA)-preferring, member 1
- SLC27A5: solute carrier family 27 (fatty acid transporter), member 5
- SLC10A1: solute carrier family 10 (sodium/bile acid cotransporter), member 1
- CYP7A1: cytochrome P450, family 7, subfamily A, polypeptide 1
- NR0B2: nuclear receptor subfamily 0, group B, member 2
- FGF19: fibroblast growth factor 19
- IRS2: insulin receptor substrate 2
- ABCB11: ATP-binding cassette, sub-family B (MDR/TAP), member 11
- BAAT: bile acid CoA:amino acid N-acyltransferase
- CYP3A4: cytochrome P450, family 3, subfamily A, polypeptide 4
- FKBP5: FK506 binding protein 5
- IP6K3: inositol hexakisphosphate kinase 3
- ABCB4: ATP-binding cassette, sub-family B (MDR/TAP), member 4
- PPARGC1A: peroxisome proliferator-activated receptor gamma, coactivator 1 alpha
- SLCO2B1: solute carrier organic anion transporter family, member 2B1
- CYP8B1: cytochrome P450, family 8, subfamily B, polypeptide 1
Literature for components:
- NR1H4: PMID 20399894
- CYP7A1: PMID 15581595
- NR0B2: PMID 15581595
- FGF19: PMID 15581595
- CYP3A4: PMID 15581595
- PPARGC1A: PMID 15581595
References:
- Rochette-Egly C et al. (2009) Dynamic and combinatorial control of gene expression by nuclear retinoic acid receptors (RARs). Nucl Recept Signal. PMID 19471584
- Han S et al. (2009) Mechanism of vitamin D receptor inhibition of cholesterol 7alpha-hydroxylase gene transcription in human hepatocytes. Drug Metab Dispos. PMID 19106115
- Cai Y et al. (2002) The role of hepatocyte RXR alpha in xenobiotic-sensing nuclear receptor-mediated pathways. Eur J Pharm Sci. PMID 11803135
- Hockley SL et al. (2007) AHR- and DNA-damage-mediated gene expression responses induced by benzo(a)pyrene in human cell lines. Chem Res Toxicol. PMID 17944540
- Smoak KA et al. (2004) Mechanisms of glucocorticoid receptor signaling during inflammation. Mech Ageing Dev. PMID 15541765
- Xu RX et al. (2004) A structural basis for constitutive activity in the human CAR/RXRalpha heterodimer. Mol Cell. PMID 15610735
- Le Vee M et al. (2010) Involvement of aryl hydrocarbon receptor in basal and 2,3,7,8-tetrachlorodibenzo-p-dioxin-induced expression of target genes in primary human hepatocytes. Toxicol In Vitro. PMID 20619336
- Hariparsad N et al. (2009) Identification of pregnane-X receptor target genes and coactivator and corepressor binding to promoter elements in human hepatocytes. Nucleic Acids Res. PMID 19129222
- Jeon MS et al. (2000) The murine IL-2 promoter contains distal regulatory elements responsive to the Ah receptor, a member of the evolutionarily conserved bHLH-PAS transcription factor family. J Immunol. PMID 11120824
- Wang JC et al. . PMID 15501915
- Pavek P et al. (2008) Xenobiotic-induced transcriptional regulation of xenobiotic metabolizing enzymes of the cytochrome P450 superfamily in human extrahepatic tissues. Curr Drug Metab. PMID 18288955
- Pascussi JM et al. (2003) The expression of CYP2B6, CYP2C9 and CYP3A4 genes: a tangle of networks of nuclear and steroid receptors. Biochim Biophys Acta. PMID 12573484
- Gadaleta RM et al. (2010) Bile acids and their nuclear receptor FXR: Relevance for hepatobiliary and gastrointestinal disease. Biochim Biophys Acta. PMID 20399894
- Hashimoto K et al. . PMID 21908933
- Haarmann-Stemmann T et al. (2009) Growth factors, cytokines and their receptors as downstream targets of arylhydrocarbon receptor (AhR) signaling pathways. Biochem Pharmacol. PMID 18848820
- Li AC et al. . PMID 15489539
- Fijten RR et al. (2013) Pathways for ligand activated nuclear receptors to unravel the genomic responses induced by hepatotoxicants. Curr Drug Metab. PMID 24261707
- Krogsdam AM et al. (2002) Nuclear receptor corepressor-dependent repression of peroxisome-proliferator-activated receptor delta-mediated transactivation. Biochem J. PMID 11903058
- Vezina CM et al. (2004) Subchronic exposure to TCDD, PeCDF, PCB126, and PCB153: effect on hepatic gene expression. Environ Health Perspect. PMID 15598615
- Timsit YE et al. (2007) CAR and PXR: the xenobiotic-sensing receptors. Steroids. PMID 17284330
- Drocourt L et al. (2002) Expression of CYP3A4, CYP2B6, and CYP2C9 is regulated by the vitamin D receptor pathway in primary human hepatocytes. J Biol Chem. PMID 11991950
- Sugatani J et al. . PMID 11343253
- Rowlands JC et al. (1997) Aryl hydrocarbon receptor-mediated signal transduction. Crit Rev Toxicol. PMID 9099515
- Gao H et al. (2008) Genome-wide identification of estrogen receptor alpha-binding sites in mouse liver. Mol Endocrinol. PMID 17901129
- Tachibana K et al. . PMID 16197558
- Echchgadda I et al. (2007) The xenobiotic-sensing nuclear receptors pregnane X receptor, constitutive androstane receptor, and orphan nuclear receptor hepatocyte nuclear factor 4alpha in the regulation of human steroid-/bile acid-sulfotransferase. Mol Endocrinol. PMID 17595319
- Handschin C et al. . PMID 15581595
- Mandard S et al. (2004) Peroxisome proliferator-activated receptor alpha target genes. Cell Mol Life Sci. PMID 14999402
- Mimura J et al. (2003) Functional role of AhR in the expression of toxic effects by TCDD. Biochim Biophys Acta. PMID 12573486
- Maglich JM et al. (2003) Identification of a novel human constitutive androstane receptor (CAR) agonist and its use in the identification of CAR target genes. J Biol Chem. PMID 12611900
- Weiss C et al. (2005) TCDD induces c-jun expression via a novel Ah (dioxin) receptor-mediated p38-MAPK-dependent pathway. Oncogene. PMID 15897893
- Lindsey S et al. . PMID 21226706
- Rodríguez-Sosa M et al. . PMID 16289099
- Weiss C et al. (2008) TCDD deregulates contact inhibition in rat liver oval cells via Ah receptor, JunD and cyclin A. Oncogene. PMID 17952121
- Nilsson S et al. . PMID 21124311
- . PMID 12573484
- Köhle C et al. (2007) Coordinate regulation of Phase I and II xenobiotic metabolisms by the Ah receptor and Nrf2. Biochem Pharmacol. PMID 17266942
- . PMID 15340055
- Willson TM et al. (2002) PXR, CAR and drug metabolism. Nat Rev Drug Discov. PMID 12120277
- Maglich JM et al. (2004) The nuclear receptor CAR is a regulator of thyroid hormone metabolism during caloric restriction. J Biol Chem. PMID 15004031
- Handschin C et al. (2005) Regulatory network of lipid-sensing nuclear receptors: roles for CAR, PXR, LXR, and FXR. Arch Biochem Biophys. PMID 15581595
- Marchand A et al. (2005) 2,3,7,8-Tetrachlorodibenzo-p-dioxin induces insulin-like growth factor binding protein-1 gene expression and counteracts the negative effect of insulin. Mol Pharmacol. PMID 15496506
- Bock KW . PMID 21420387